Free Radicals
Homo sapiens, Comparative Toxicogenomics Database, MeSH D005609

Interactions in context:
- CBLIF protein affects the metabolism of Free Radicals (PMID 11750760)
- FXN gene mutant form results in increased abundance of Free Radicals (PMID 16120311)
- [MPO protein results in increased oxidation of acetylhydrazine] which results in increased chemical synthesis of Free Radicals (PMID 26867495)
- [MPO protein results in increased oxidation of Isoniazid] which results in increased chemical synthesis of Free Radicals (PMID 26867495)
- [[MPO protein results in increased oxidation of Isoniazid] which results in increased chemical synthesis of Free Radicals] which results in increased chemical synthesis of isonicotinyl-NAD (PMID 26867495)

Effects on cell and tissue processes:
- [chlorite results in decreased cell redox homeostasis] which results in increased abundance of Free Radicals, in Erythrocytes (PMID 27478981)
- protocatechualdehyde inhibits the reaction [[sodium arsenite results in decreased cell redox homeostasis] which results in increased abundance of Free Radicals], in Erythrocytes (PMID 29732668)
- [sodium arsenite results in decreased cell redox homeostasis] which results in increased abundance of Free Radicals, in Erythrocytes (PMID 29732668)
- [Ascorbic Acid binds to Free Radicals] which results in increased cellular oxidant detoxification, in Cell Line, Tumor (PMID 31545954)
- [[Ascorbic Acid binds to Free Radicals] which results in increased cellular oxidant detoxification] which results in decreased abundance of 1,1-diphenyl-2-picrylhydrazyl, in Cell Line, Tumor (PMID 31545954)
- [Ascorbic Acid results in increased cellular oxidant detoxification] which results in decreased abundance of Free Radicals, in Hep G2 Cells (PMID 34655286)
